Organism: Acidithiobacillus ferrooxidans (strain ATCC 53993 / BNL-5-31) (Leptospirillum ferrooxidans (ATCC 53993))

Member: Elongation factor P, gene efp (Lferr_0977), UniProt B5EPM9
  Location: Cytoplasm
  Function: Involved in peptide bond synthesis. Alleviates ribosome stalling that occurs when 3 or more consecutive Pro residues or the sequence PPG is present in a protein, possibly by augmenting the peptidyl transferase activity of the ribosome. Modification of Lys-33 is required for alleviation.
  Evidence for the pathway: by sequence model

Pathway: polypeptide chain elongation (protein biosynthesis) in Acidithiobacillus ferrooxidans (strain ATCC 53993 / BNL-5-31) (Leptospirillum ferrooxidans (ATCC 53993)).
